Pentose phosphate pathway in Methylibium petroleiphilum (strain ATCC BAA-1232 / LMG 22953 / PM1)

Class: Carbohydrate degradation

Sub-pathway: D-ribose 5-phosphate from D-ribulose 5-phosphate (non-oxidative stage)
Step 1 of 1: Ribose-5-phosphate isomerase A, gene rpiA (Mpe_A2134), UniProt A2SHQ1, EC 5.3.1.6
  aldehydo-D-ribose 5-phosphate = D-ribulose 5-phosphate [RHEA:14657]
  Function: Catalyzes the reversible conversion of ribose-5-phosphate to ribulose 5-phosphate.
  Evidence for the pathway: by sequence model

Sub-pathway: D-glyceraldehyde 3-phosphate and beta-D-fructose 6-phosphate from D-ribose 5-phosphate and D-xylulose 5-phosphate (non-oxidative stage)
Step 2 of 3: Transaldolase, gene tal (Mpe_A3095), UniProt A2SKF9, EC 2.2.1.2
  D-sedoheptulose 7-phosphate + D-glyceraldehyde 3-phosphate = D-erythrose 4-phosphate + beta-D-fructose 6-phosphate [RHEA:17053]
  Location: Cytoplasm
  Evidence for the pathway: by sequence model
